MNXR166658: N-acetylmuramoyl-L-alanyl-D-glutamyl-L-lysyl-(N(6)-glycyl)-D-alanyl-D-alanine-diphosphoundecaprenyl-N-acetylglucosamine:glycine glycyltransferase

Reaction: 2 tRNA(Gly) + MurNAc-L-Ala-D-isoglutaminyl-L-Lys-(N(6)-tri-Gly)-D-Ala-D-Ala-diphospho-di-trans,octa-cis-undecaprenyl-GlcNAc = beta-D-GlcNAc-(1->4)-Mur2Ac(oyl-L-Ala-D-isoglutaminyl-L-Lys-(N(6)-Gly)-D-Ala-D-Ala)-di-trans,octa-cis-undecaprenyl diphosphate + 2 Glycyl-tRNA(Gly)
Not balanced or not checked.
Compounds:
- tRNA(Gly) (MNXM1091274; rheaG:9664)
- MurNAc-L-Ala-D-isoglutaminyl-L-Lys-(N(6)-tri-Gly)-D-Ala-D-Ala-diphospho-di-trans,octa-cis-undecaprenyl-GlcNAc (MNXM1370452; chebi:62235), C100H164N12O28P2, charge -2, SMILES CC(=O)N[C@H]1[C@H](O[C@H]2[C@H](O[C@H](C)C(=O)N[C@@H](C)C(=O)N[C@H](CCC(=O)N[C@@H](CCCCNC(=O)CNC(=O)CNC(=O)C[NH3+])C(=O)N[C@H](C)C(=O)N[C@H](C)C(=O)[O-])C(N)=O)[C@@H](NC(C)=O)[C@@H](OP(=O)([O-])OP(=O)([O-])OC/C=C(/C)CC/C=C(/C)CC/C=C(/C)CC/C=C(/C)CC/C=C(/C)CC/C=C(/C)CC/C=C(/C)CC/C=C(/C)CC/C=C(\C)CC/C=C(\C)CCC=C(C)C)O[C@@H]2CO)O[C@H](CO)[C@@H](O)[C@@H]1O
- beta-D-GlcNAc-(1->4)-Mur2Ac(oyl-L-Ala-D-isoglutaminyl-L-Lys-(N(6)-Gly)-D-Ala-D-Ala)-di-trans,octa-cis-undecaprenyl diphosphate (MNXM1370450; chebi:62234), C96H158N10O26P2, charge -2, SMILES CC(=O)N[C@H]1[C@H](O[C@H]2[C@H](O[C@H](C)C(=O)N[C@@H](C)C(=O)N[C@H](CCC(=O)N[C@@H](CCCCNC(=O)C[NH3+])C(=O)N[C@H](C)C(=O)N[C@H](C)C(=O)[O-])C(N)=O)[C@@H](NC(C)=O)[C@@H](OP(=O)([O-])OP(=O)([O-])OC/C=C(/C)CC/C=C(/C)CC/C=C(/C)CC/C=C(/C)CC/C=C(/C)CC/C=C(/C)CC/C=C(/C)CC/C=C(/C)CC/C=C(\C)CC/C=C(\C)CCC=C(C)C)O[C@@H]2CO)O[C@H](CO)[C@@H](O)[C@@H]1O
- Glycyl-tRNA(Gly) (MNXM741182; biggM:glytrna), C12H15N6O4*, charge 0, SMILES [*]CC1OC(N2C=NC3=C2N=CN=C3N)C(OC(=O)CN)C1O
EC numbers: 2.3.2.17 (N-acetylmuramoyl-L-alanyl-D-glutamyl-L-lysyl-(N(6)-glycyl)-D-alanyl-D-alanine-diphosphoundecaprenyl-N-acetylglucosamine:glycine glycyltransferase)

The same reaction in each source database:
- Rhea 30439: beta-D-GlcNAc-(1->4)-Mur2Ac(oyl-L-Ala-D-isoglutaminyl-L-Lys-(N(6)-Gly)-D-Ala-D-Ala)-di-trans,octa-cis-undecaprenyl diphosphate + 2 glycyl-tRNA(Gly) = MurNAc-L-Ala-D-isoglutaminyl-L-Lys-(N(6)-tri-Gly)-D-Ala-D-Ala-diphospho-di-trans,octa-cis-undecaprenyl-GlcNAc + 2 tRNA(Gly) + 2 H(+)
